Interplay of Glucagon-Like Peptide-1 Receptor Trafficking and Signalling in Pancreatic Beta Cells
The Interplay of Glucagon-Like Peptide-1 Receptor Trafficking and Signalling in Pancreatic Beta Cells. Amaara Marzook, et al. Front Endocrinol (Lausanne). 2021;12:678055. PMC8143046, F2

A summary of GLP-1R trafficking. GLP-1 receptors are internalised through clathrin-dependent and/or clathrin-independent mechanisms and subsequently transported to sorting endosomes/early endosomes. From here they can either be recycled back to the plasma membrane via a fast recycling pathway (short cycle), a slow recycling (long cycle), or be targeted for degradation to lysosomes via multi vesicular bodies/late endosomes. Figure created using BioRender.com.

Text mining of the figure suggests these Homo sapiens genes: HIP1, ECE1, SNX27, SNX1, APPL1
Text mining of the figure suggests these Mus musculus genes: Hip1, Ece1, Snx27, Snx1, Appl1, Rab7
